Mapkapk5 (MGI:MGI:1333110)
Organism: Mus musculus
Type: Gene Ontology causal activity model

Annotated activities:
- Mapkapk5 acts causally upstream of or within positive regulation of dendritic spine development (occurs in brain) [PMID 22508986]
- Mapkapk5 acts causally upstream of or within positive regulation of dendritic spine development (occurs in hippocampal neuron) [PMID 22508986]
- Mapkapk5 has protein binding; input Kalrn [PMID 22508986]
- Mapkapk5 has protein binding; input Mapk6 [PMID 22508986]
- Mapkapk5 has protein kinase activity [PMID 15538386]
- Mapkapk5 has protein kinase activity; input Cdc42ep3 [PMID 22508986]
- Mapkapk5 has protein serine/threonine kinase activity; input Kalrn [PMID 22508986]
Other statements:
- Mapkapk5 (located in cytoplasm) [PMID 15538386]
- Mapkapk5 (located in nucleus) [PMID 15538386]
- Mapkapk5 (located in septin cytoskeleton) [PMID 22508986]
- Mapkapk5 (part of protein-containing complex) [PMID 22508986]